Biotin biosynthesis in Maricaulis maris (strain MCS10) (Caulobacter maris)

Class: Cofactor biosynthesis

Member: 8-amino-7-oxononanoate synthase, gene bioF (Mmar10_1346), UniProt Q0APZ9, EC 2.3.1.47
  6-carboxyhexanoyl-[ACP] + L-alanine + H(+) = (8S)-8-amino-7-oxononanoate + holo-[ACP] + CO2 [RHEA:42288]
  Cofactors: pyridoxal 5'-phosphate
  Evidence for the pathway: by sequence model

Sub-pathway: biotin from 7,8-diaminononanoate
Step 2 of 2: Biotin synthase, gene bioB (Mmar10_0058), UniProt Q0ATN3, EC 2.8.1.6
  (4R,5S)-dethiobiotin + (sulfur carrier)-SH + 2 reduced [2Fe-2S]-[ferredoxin] + 2 S-adenosyl-L-methionine = (sulfur carrier)-H + biotin + 2 5'-deoxyadenosine + 2 L-methionine + 2 oxidized [2Fe-2S]-[ferredoxin] [RHEA:22060]
  Cofactors: [4Fe-4S] cluster, [2Fe-2S] cluster
  Function: Catalyzes the conversion of dethiobiotin (DTB) to biotin by the insertion of a sulfur atom into dethiobiotin via a radical-based mechanism.
  Evidence for the pathway: by sequence model
